Drug: Sapropterin dihydrochloride (USAN)
KEGG drug D01798
Also called: Sapropterin hydrochloride (JAN); Biopten (TN); Kuvan (TN)

## Properties
* Formula: C9H15N5O3. 2HCl
* Exact mass: 313.0708
* Mol weight: 314.17

## Efficacy
* Antihyperphenylalaninemia, Cofactor replacement (tetrahydrobiopterin)

## Diseases
* Phenylketonuria, BH4-responsive

## Targets
* Tetrahydrobiopterin

## Networks
* Phenylalanine and tyrosine metabolism (nt06016)

## Classification
* Anatomical Therapeutic Chemical (ATC) classification > A ALIMENTARY TRACT AND METABOLISM > A16 OTHER ALIMENTARY TRACT AND METABOLISM PRODUCTS > A16A OTHER ALIMENTARY TRACT AND METABOLISM PRODUCTS > A16AX Various alimentary tract and metabolism products > A16AX07 Sapropterin
* USP drug classification > Genetic, Enzyme, or Protein Disorder: Replacement, Modifiers, Treatment > Sapropterin
* Therapeutic category of drugs in Japan > 3  Agents affecting metabolism > 39  Other agents affecting metabolism > 399  Miscellaneous > 3999  Others
* New drug approvals in the USA [br08319.html] > New molecular entities and new therapeutic biological products
* New drug approvals in Europe [br08329.html] > European public assessment reports (EPAR) authorised medicine
* New drug approvals in the USA, Europe and Japan [br08328.html] > Approval dates by FDA, EMA and PMDA
* Pharmacogenomic biomarkers [br08341.html] > Germline mutations in genetic disorder treatments

## Comment
* Cofactor replacement
* Treatment of mild-to-moderate phenylketonuria (PKU)
* Therapeutic category: 3999
* ATC code: A16AX07
* Chemical structure group: DG00147
* Product (DG00147): D01798<JP/US>

## Cross-references
* CAS: 69056-38-8
* PubChem: 7848860
* LigandBox: D01798
* NIKKAJI: J1.219.960K
